Pathway: adenosylcobalamin biosynthesis
Organism: Desulforudis audaxviator (strain MP104C)

Class: Cofactor biosynthesis

Member: Cobyric acid synthase, gene cobQ (Daud_1848), UniProt B1I5R2
  Function: Catalyzes amidations at positions B, D, E, and G on adenosylcobyrinic A,C-diamide. NH(2) groups are provided by glutamine, and one molecule of ATP is hydrogenolyzed for each amidation.
  Evidence for the pathway: by sequence model
